Left side:
- L-isoleucine [L-isoleucine zwitterion]: CHEBI:58045; formula C6H13NO2, charge 0; SMILES CC[C@H](C)[C@H]([NH3+])C(=O)[O-]
- NAD(+) [NAD(1−)]: CHEBI:57540; formula C21H26N7O14P2, charge -1; SMILES NC(=O)c1ccc[n+]([C@@H]2O[C@H](COP(=O)([O-])OP(=O)([O-])OC[C@H]3O[C@@H](n4cnc5c(N)ncnc54)[C@H](O)[C@@H]3O)[C@@H](O)[C@H]2O)c1
- H2O [water]: CHEBI:15377; formula H2O, charge 0; SMILES O
Right side:
- (S)-3-methyl-2-oxopentanoate [(S)-3-methyl-2-oxovalerate]: CHEBI:35146; formula C6H9O3, charge -1; SMILES CC[C@H](C)C(=O)C(=O)[O-]
- NH4(+) [ammonium]: CHEBI:28938; formula H4N, charge 1; SMILES [NH4+]
- NADH [NADH(2−)]: CHEBI:57945; formula C21H27N7O14P2, charge -2; SMILES NC(=O)C1=CN([C@@H]2O[C@H](COP(=O)([O-])OP(=O)([O-])OC[C@H]3O[C@@H](n4cnc5c(N)ncnc54)[C@H](O)[C@@H]3O)[C@@H](O)[C@H]2O)C=CC1
- H(+) [hydron]: CHEBI:15378; formula H, charge 1; SMILES [H+]
Reaction SMILES (left to right): CC[C@H](C)[C@H]([NH3+])C(=O)[O-].NC(=O)C1=CC=C[N+]([C@@H]2O[C@H](COP(=O)([O-])OP(=O)([O-])OC[C@H]3O[C@@H](N4C=NC5=C4N=CN=C5N)[C@H](O)[C@@H]3O)[C@@H](O)[C@H]2O)=C1.[H]O[H]>>CC[C@H](C)C(=O)C(=O)[O-].[H][N+]([H])([H])[H].NC(=O)C1=CN([C@@H]2O[C@H](COP(=O)([O-])OP(=O)([O-])OC[C@H]3O[C@@H](N4C=NC5=C4N=CN=C5N)[C@H](O)[C@@H]3O)[C@@H](O)[C@H]2O)C=CC1.[H+]
Status: approved, chemically balanced.

Literature: PMID:4204435, PMID:10094682

These participants make up RHEA:32959: L-isoleucine + NAD(+) + H2O = (S)-3-methyl-2-oxopentanoate + NH4(+) + NADH + H(+)
Gene Ontology function: GO:0050018 amino-acid dehydrogenase [NAD(P)+] activity
Cross-references: MetaCyc ILEDEAMINE-RXN; KEGG R02196
Specific form of: an L-alpha-amino acid + NAD(+) + H2O = a 2-oxocarboxylate + NH4(+) + NADH + H(+) (RHEA:10396)
